Candidate Homo sapiens genes, from OCR of the figure and alias matching: STAT3, IL6, TUBE1

Caption: Leptin derived from adipocytes regulates tube formation through controlling proliferation of HDLECs. Although leptin activates the STAT3 signaling pathway, which is downstream signaling of Ob-R, at an early time point, STAT3 phosphorylation is not increased at a late time point when SOCS3 proteins are increased by leptin. As a result, proliferation of HDLECs is decreased, leading to inhibition of tube formation. Additionally, SOCS3 induced by leptin is under the regulation of STAT3. Leptin also enhanced expression of the proinflammatory cytokine IL-6 in HDLECs. IL-6 rescues the compromised proliferation and tube formation caused by leptin in an autocrine or paracrine manner.
Paper: Novel Mechanisms of Compromised Lymphatic Endothelial Cell Homeostasis in Obesity: The Role of Leptin in Lymphatic Endothelial Cell Tube Formation and Proliferation. Akinori Sato, et al. PLoS One. 2016;11(7):e0158408. PMC4930203, Fig 7
Pathway figure: Novel Mechanisms of Compromised Lymphatic Endothelial Cell Homeostasis in Obesity: The Role of Leptin in Lymphatic Endothelial Cell Tube Formation and Proliferation
